lactate racemase nickel cofactor biosynthesis (MetaCyc pathway; reactions matched in BKMS-react)

1. deamido-NAD+ + hydrogencarbonate = AMP + pyridinium-3,5-biscarboxylate mononucleotide
   enzyme: pyridinium-3,5-biscarboxylic acid mononucleotide synthase (EC 2.5.1.143)
   note: natural substrates, nucleotide
   ids: MetaCyc RXN-19042; BRENDA BR52369
2. ATP + pyridin-1-ium-3,5-dicarboxylate mononucleotide = diphosphate + 5-carboxy-1-(5-O-phospho-beta-D-ribofuranosyl)pyridin-1-ium-3-carbonyl adenylate
   enzyme: pyridinium-3,5-bisthiocarboxylic acid mononucleotide synthase (EC 4.4.1.37); no enzyme assigned
   note: natural substrates, nucleotide
   ids: MetaCyc RXN-19043; BRENDA BR52427
3. 5-carboxy-1-(5-O-phospho-beta-D-ribofuranosyl)pyridin-1-ium-3-carbonyl adenylate + [LarE]-L-cysteine = AMP + [LarE]-S-[5-carboxy-1-(5-O-phosphono-beta-D-ribofuranosyl)pyridin-1-ium-3-carbonyl]-L-cysteine
   enzyme: no enzyme assigned; pyridinium-3,5-bisthiocarboxylic acid mononucleotide synthase (EC 4.4.1.37)
   note: natural substrates
   ids: MetaCyc RXN-19044; BRENDA BR52428
4. 1-(5-O-phospho-beta-D-ribofuranosyl)-5-(sulfanylcarbonyl)pyridin-1-ium-3-carbonyl adenylate + [LarE]-L-cysteine = AMP + [LarE]-S-[1-(5-O-phosphono-beta-D-ribofuranosyl)-5-(sulfanylcarbonyl)pyridin-1-ium-3-carbonyl]-L-cysteine
   enzyme: no enzyme assigned; pyridinium-3,5-bisthiocarboxylic acid mononucleotide synthase (EC 4.4.1.37)
   note: natural substrates
   ids: MetaCyc RXN-19048; BRENDA BR52432
5. pyridin-1-ium-3-thioamide-5-thiocarboxylate mononucleotide Ni pincer complex + H+ = Ni2+ + pyridin-1-ium-3,5-bisthiocarboxylate mononucleotide
   enzyme: pyridinium-3,5-bisthiocarboxylic acid mononucleotide nickel chelatase (EC 4.99.1.12)
   note: natural substrates, nucleotide
   ids: MetaCyc RXN-19051
6. [LarE]-S-[5-carboxy-1-(5-O-phosphono-beta-D-ribofuranosyl)pyridin-1-ium-3-carbonyl]-L-cysteine = [LarE]-dehydroalanine + pyridin-1-ium-3-carboxylate-5-thiocarboxylate mononucleotide
   enzyme: pyridinium-3,5-bisthiocarboxylic acid mononucleotide synthase (EC 4.4.1.37); no enzyme assigned
   note: natural substrates, nucleotide
   ids: MetaCyc RXN-19045; BRENDA BR52429
7. [LarE]-S-[1-(5-O-phosphono-beta-D-ribofuranosyl)-5-(sulfanylcarbonyl)pyridin-1-ium-3-carbonyl]-L-cysteine = [LarE]-dehydroalanine + pyridin-1-ium-3,5-bisthiocarboxylate mononucleotide
   enzyme: pyridinium-3,5-bisthiocarboxylic acid mononucleotide synthase (EC 4.4.1.37); no enzyme assigned
   note: natural substrates, nucleotide
   ids: MetaCyc RXN-19049; BRENDA BR52433
8. ATP + pyridin-1-ium-3-carboxylate-5-thiocarboxylate mononucleotide = diphosphate + 1-(5-O-phospho-beta-D-ribofuranosyl)-5-(sulfanylcarbonyl)pyridin-1-ium-3-carbonyl adenylate
   enzyme: pyridinium-3,5-bisthiocarboxylic acid mononucleotide synthase (EC 4.4.1.37); no enzyme assigned
   note: natural substrates, nucleotide
   ids: MetaCyc RXN-19047; BRENDA BR52431
Gene names in square brackets are Swiss-Prot proteins with that EC number.